# Akuammicine
KEGG compound C09025

Properties:
- Formula: C20H22N2O2
- Exact mass: 322.1681
- Mol weight: 322.40

Reactions:
- 17-Dehydropreakuammicine hydrate <=> Akuammicine + Formate (R13331, EC 1.14.19.80)
- (19E)-Geissoschizine + Oxygen + [Reduced NADPH---hemoprotein reductase] <=> Akuammicine + Formate + [Oxidized NADPH---hemoprotein reductase] + H2O (R13381, EC 1.14.19.80)

Pathways:
- Indole alkaloid biosynthesis (map00901)
- Biosynthesis of secondary metabolites (map01110)

Classification:
- Phytochemical compounds > Alkaloids > Alkaloids derived from tryptophan and anthranilic acid > Indole alkaloids

Cross-references:
- CAS: 639-43-0
- PubChem: 11217
- KNApSAcK: C00001680
- NIKKAJI: J13.576C
